1D-myo-inositol hexakisphosphate biosynthesis II (mammalian)

Source: MetaCyc pathway diagram

Identifier: PWY-6362

Processes:
1. Ins(1,4,5)P3 + ATP => D-myo-inositol (1,3,4,5)-tetrakisphosphate + H+ + ADP
   catalysed by: inositol 1,3,4,6-tetrakisphosphate 5-kinase [nuclear lumen]; IP3K (needs or is activated by Ca2+); YDR173C; inositol-trisphosphate 3-kinase C (needs or is activated by Ca2+)
2. H2O + D-myo-inositol (1,3,4,5)-tetrakisphosphate => D-myo-inositol (1,3,4)-trisphosphate + phosphate
   catalysed by: HP51CN (inhibited by p-hydroxymercuribenzoate, 2,3-diphospho-D-glycerate); synaptojanin 2; 5PTASE (needs or is activated by Mg2+) (inhibited by 2,3-diphospho-D-glycerate); phosphatidylinositol-4,5-bisphosphate 5-phosphatase, A; inositol polyphosphate 5-phosphatase OCRL1 [Golgi-associated vesicle]; AT1G34120; synaptojanin 1; 5PTASE; SKIP; SHIP2
3. D-myo-inositol (1,3,4)-trisphosphate + ATP => ADP + D-myo-inositol (1,3,4,6)-tetrakisphosphate + H+
   catalysed by: myo-inositol-1,3,4-trisphosphate 5/6-kinase; inositol-polyphosphate kinase/phosphatase
4. ATP + D-myo-inositol (1,3,4,6)-tetrakisphosphate => D-myo-inositol 1,3,4,5,6-pentakisphosphate + ADP + H+
   catalysed by: inositol polyphosphate multiple-kinase 2β; inositol-1,3,4,6-tetrakis phosphate 5-kinase; inositol 1,3,4,6-tetrakisphosphate 5-kinase [nuclear lumen]; inositol polyphosphate multiple-kinase 2α
5. D-myo-inositol 1,3,4,5,6-pentakisphosphate + ATP => H+ + ADP + Ins(1,2,3,4,5,6)P6
   catalysed by: inositol-1,3,4,5,6-pentakisphosphate 2-kinase; Ins(1,4,5,6)P4 2-kinase / Ins(1,3,4,5,6)P5 2-kinase (inhibited by Ca2+, potassium chloride); YDR315C; polyphosphate 2-kinase
